L-arginine degradation via AST pathway in Escherichia coli O139:H28 (strain E24377A / ETEC)

Class: Amino-acid degradation

Sub-pathway: L-glutamate and succinate from L-arginine
Step 1 of 5: Arginine N-succinyltransferase, gene astA (EcE24377A_1969), UniProt A7ZML5, EC 2.3.1.109
  succinyl-CoA + L-arginine = N(2)-succinyl-L-arginine + CoA + H(+) [RHEA:15185]
  Function: Catalyzes the transfer of succinyl-CoA to arginine to produce N(2)-succinylarginine.
  Evidence for the pathway: by sequence model
Step 2 of 5: N-succinylarginine dihydrolase, gene astB (EcE24377A_1967), UniProt A7ZML3, EC 3.5.3.23
  N(2)-succinyl-L-arginine + 2 H2O + 2 H(+) = N(2)-succinyl-L-ornithine + 2 NH4(+) + CO2 [RHEA:19533]
  Function: Catalyzes the hydrolysis of N(2)-succinylarginine into N(2)-succinylornithine, ammonia and CO(2).
  Evidence for the pathway: by sequence model
Step 3 of 5: Succinylornithine transaminase, gene astC (EcE24377A_1970), UniProt A7ZML6, EC 2.6.1.81
  N(2)-succinyl-L-ornithine + 2-oxoglutarate = N-succinyl-L-glutamate 5-semialdehyde + L-glutamate [RHEA:16953]
  Cofactors: pyridoxal 5'-phosphate
  Evidence for the pathway: by sequence model
Step 4 of 5: N-succinylglutamate 5-semialdehyde dehydrogenase, gene astD (EcE24377A_1968), UniProt A7ZML4, EC 1.2.1.71
  N-succinyl-L-glutamate 5-semialdehyde + NAD(+) + H2O = N-succinyl-L-glutamate + NADH + 2 H(+) [RHEA:10812]
  Evidence for the pathway: by sequence model
Step 5 of 5: Succinylglutamate desuccinylase, gene astE (EcE24377A_1966), UniProt A7ZML2, EC 3.5.1.96
  N-succinyl-L-glutamate + H2O = L-glutamate + succinate [RHEA:15169]
  Cofactors: Zn(2+)
  Function: Transforms N(2)-succinylglutamate into succinate and glutamate.
  Evidence for the pathway: by sequence model
